Possible Homo sapiens genes, matched automatically to the figure's text: MSC, CDH2, BMP4, MTOR, FOXM1, CD82, SIX1, CD27, CD70, AXIN2, MT-CO2

Caption: Aberrant Wnt signaling favors disease progression in leukemia. Mesenchymal stem/stromal cells (MSCs) not only directly produce Wnt, C1q, N-cadherin, and galectin-3 while decrease BMP4 initiating Wnt signaling in leukemia stem cells (LSCs), but also differentiate into endothelial cells and osteoblasts, which support LSCs as well. Activated Wnt signaling mediates LSC self-renewal and drug resistance, thereby promoting leukemogenesis. Endothelial cells are not only able to transdifferentiate to MSCs called endothelial–mesenchymal transition (EndMT) effect, but also form new blood vessels called angiogenesis by which LSCs metastasize. Wnt signaling facilitates osteoblast differentiation into osteocytes; meanwhile, osteoblasts promote drug resistance of LSC through osteopontin (Opn) and the integrin pathway. AML, acute myeloid leukemia; CML, chronic myeloid leukemia; ALL, acute lymphoblastic leukemia; CLL, chronic lymphoblastic leukemia.
Paper: Wnt Signaling in Leukemia and Its Bone Marrow Microenvironment. Yongsheng Ruan, et al. Int J Mol Sci. 2020 Sep;21(17):6247. PMC7503842, Figure 2
Pathway figure: Aberrant Wnt signaling favors disease progression in leukemia
